Pathway figure: Importance of Cellular Metabolic Pathways in Pathogenesis and Selective Treatments of Hematological Malignancies
Paper: The Importance of Cellular Metabolic Pathways in Pathogenesis and Selective Treatments of Hematological Malignancies. Mojdeh Soltani, et al. Front Oncol. 2021;11:767026. PMC8636012, F1
Candidate Homo sapiens genes, from OCR of the figure and alias matching: HK2, GLS, G6PD, IDH2, FASN

Caption: Metabolic alterations in leukemia cells. Important reactions of the metabolic pathway in leukemia cells are summarized in the schematic, including glycolysis, glutaminolysis, lipogenesis, TCA cycle, fatty acid oxidation (FAO), pentose phosphate pathway (PPP) (blue). Dominant nutrient transporters and metabolic enzymes are emphasized (brown). GLUT, glucose transporter; HK2, hexokinase-2; PKM2, pyruvate kinase isozymes M2; LDH, lactate dehydrogenase; MCT, monocarboxylate transporters; G6PD, glucose-6-phosphate dehydrogenase; ASCT2, glutamine transporter encoded by Solute Carrier Family 1 Member 5 gene; GLS, glutaminase; FASN, fatty acid synthase; CPT1, carnitine palmitoyltransferase I; IDH2, isocitrate dehydrogenase 2; IDO, Indoleamine-pyrrole 2,3-dioxygenase; α-KG, alpha-ketoglutarate; SucCoA, Succinyl-CoA; OAA, oxaloacetate. The figure was produced with the assistance of Servier Medical Art (https://smart.servier.com).
